SEC14L6 (Homo sapiens): relations recorded in Comparative Toxicogenomics Database

SEC14L6 is affected by Aflatoxin B2 alpha [PMID 30157460]; aflatoxin B1 [PMID 30157460]; leflunomide [PMID 28988120]; malathion [PMID 37047231]; tris(2-butoxyethyl) phosphate [PMID 29024780].